NGLY1: pathway-derived functional interactions
Reactome functional interaction network. Organism: Homo sapiens.

NGLY1 acts on [catalysis] RPS27A, UBA52, UBB, UBC.
NGLY1 is functionally linked, without direction, to [same complex] AMFR, DERL1, PSMC1, RAD23B, UBXN1, VCP.